mSin3A complex

Organism: Homo sapiens

Subunits
Histone deacetylase 1 (HDAC1, UniProt Q13547), EC 3.5.1.98. Responsible for the deacetylation of lysine residues on the N-terminal part of the core histones (H2A, H2B, H3 and H4). Histone deacetylation gives a tag for epigenetic repression and plays an important role in transcriptional regulation, cell cycle progression and developmental events. Histone deacetylases act via the formation of large multiprotein complexes. Deacetylates SP proteins, SP1 and SP3, and regulates their function. Component of the BRG1-RB1-HDAC1 complex, which negatively regulates the CREST-mediated transcription in resting neurons. Upon calcium stimulation, HDAC1 is released from the complex and CREBBP is recruited, which facilitates transcriptional activation. Deacetylates TSHZ3 and regulates its transcriptional repressor activity. Deacetylates 'Lys-310' in RELA and thereby inhibits the transcriptional activity of NF-kappa-B. Deacetylates NR1D2 and abrogates the effect of KAT5-mediated relieving of NR1D2 transcription repression activity. Component of a RCOR/GFI/KDM1A/HDAC complex that suppresses, via histone deacetylase (HDAC) recruitment, a number of genes implicated in multilineage blood cell development. Involved in CIART-mediated transcriptional repression of the circadian transcriptional activator: CLOCK-ARNTL/BMAL1 heterodimer. Required for the transcriptional repression of circadian target genes, such as PER1, mediated by the large PER complex or CRY1 through histone deacetylation.
Histone deacetylase 2 (HDAC2, UniProt Q92769), EC 3.5.1.98. Forms transcriptional repressor complexes by associating with MAD, SIN3, YY1 and N-COR. Interacts in the late S-phase of DNA-replication with DNMT1 in the other transcriptional repressor complex composed of DNMT1, DMAP1, PCNA, CAF1. Deacetylates TSHZ3 and regulates its transcriptional repressor activity
Histone-binding protein RBBP4 (RBBP4, UniProt Q09028). Core histone-binding subunit that may target chromatin assembly factors, chromatin remodeling factors and histone deacetylases to their histone substrates in a manner that is regulated by nucleosomal DNA. Component of several complexes which regulate chromatin metabolism. These include the chromatin assembly factor 1 (CAF-1) complex, which is required for chromatin assembly following DNA replication and DNA repair; the core histone deacetylase (HDAC) complex, which promotes histone deacetylation and consequent transcriptional repression; the nucleosome remodeling and histone deacetylase complex (the NuRD complex), which promotes transcriptional repression by histone deacetylation and nucleosome remodeling; the PRC2/EED-EZH2 complex, which promotes repression of homeotic genes during development; and the NURF (nucleosome remodeling factor) complex.
Histone-binding protein RBBP7 (RBBP7, UniProt Q16576). Core histone-binding subunit that may target chromatin remodeling factors, histone acetyltransferases and histone deacetylases to their histone substrates in a manner that is regulated by nucleosomal DNA. Component of several complexes which regulate chromatin metabolism. These include the type B histone acetyltransferase (HAT) complex, which is required for chromatin assembly following DNA replication; the core histone deacetylase (HDAC) complex, which promotes histone deacetylation and consequent transcriptional repression; the nucleosome remodeling and histone deacetylase complex (the NuRD complex), which promotes transcriptional repression by histone deacetylation and nucleosome remodeling; and the PRC2/EED-EZH2 complex, which promotes repression of homeotic genes during development; and the NURF (nucleosome remodeling factor) complex.
Paired amphipathic helix protein Sin3a (SIN3A, UniProt Q96ST3). Acts as a transcriptional repressor. Corepressor for REST. Interacts with MXI1 to repress MYC responsive genes and antagonize MYC oncogenic activities. Also interacts with MXD1-MAX heterodimers to repress transcription by tethering SIN3A to DNA. Acts cooperatively with OGT to repress transcription in parallel with histone deacetylation. Involved in he control of the circadian rhythms. Required for the transcriptional repression of circadian target genes, such as PER1, mediated by the large PER complex through histone deacetylation.